MNXR122322: reaction in the MetaNetX namespace

Reaction: (-)-cuparene (MNXM13444) + a reduced two electron carrier (MNXM36) = (-)-alpha-cuprenene (MNXM737136) + Acceptor (MNXM8975)
Not balanced or not checked.
EC numbers: 1.3; 1.3.-.-

The same reaction in each source database:
- MetaCyc RXN-8427: (-)-alpha-cuprenene + an oxidized electron carrier => (-)-cuparene + a reduced two electron carrier
- ModelSEED rxn41731: (-)-alpha-Cuprenene + Acceptor = (-)-cuparene + Donor-H2
